Bordbar2011_TissueSpecific-Adipocyte_MetabolicNetwork (BioModels MODEL1111070000): Glycogen Metabolism
Organism: Homo sapiens
4 reactions and 12 genes.

1. UTP-glucose-1-phosphate uridylyltransferase (GALU)
   D-Glucose 1-phosphate + H+ + UTP <=> Diphosphate + UDPglucose  (cytoplasm)
   Genes: NM_006759.3 or NM_001001521.1

2. glycogen synthase (UDPGlc) (GLYGS)
   UDPglucose => Glycogen C6H10O5 + H+ + UDP  (cytoplasm)
   Genes: (NM_004130.2 and NM_002103.3) or (NM_004130.2 and NM_021957.2) or (NM_001079855.1 and NM_002103.3) or (NM_003918.1 and NM_002103.3) or (NM_001079855.1 and NM_021957.2) or (NM_003918.1 and NM_021957.2)

3. glycogen phosphorylase (GLCP)
   Glycogen C6H10O5 + Phosphate => D-Glucose 1-phosphate  (cytoplasm)
   Genes: NM_002863.3 or NM_002862.3 or NM_005609.1

4. phosphoglucomutase (PGMT), EC 5.4.2.2, 5.4.2.5, 5.4.2.8
   D-Glucose 1-phosphate <=> D-Glucose 6-phosphate  (cytoplasm)
   Genes: NM_018290.2 or NM_002633.2